Furosemide
Canis lupus familiaris, Comparative Toxicogenomics Database, MeSH D005665

Effects on cell and tissue processes:
- Furosemide affects the reaction [Trimethoprim affects monoatomic ion transport], in Kidney (PMID 8943491)
- Furosemide inhibits the reaction [Trimethoprim results in increased renal sodium excretion], in Kidney (PMID 8943491)
